Organism: Homo sapiens

Complexes listed under this subunit:
FLI1, [this subunit] [PDB; PDB:6vg8]
FLI1, [this subunit], CBFB [PDB; PDB:6vgd]
ERG, [this subunit], CBFB [PDB; PDB:6vgg, PDB:6vge]

Subunit: RUNX2